Regulator: guanine
Type: small molecule
Organism: Homo sapiens
Identifier: CHEBI:16235

Targets:
- guanine (small molecule) up-regulates the quantity of 2'-deoxyguanosine (small molecule) as its precursor. PMID 35063692
- guanine (small molecule) up-regulates the quantity of guanosine (small molecule) as its precursor. PMID 35063692
- guanine (small molecule) up-regulates the quantity of guanosine 5'-monophosphate(2-) (small molecule) as its precursor. PMID 10338013
- guanine (small molecule) up-regulates the quantity of queuine (small molecule) as its precursor. PMID 20354154